Curated chemical-gene interactions, Comparative Toxicogenomics Database
Organism: Mus musculus

Interactions in context:
- the compound inhibits the reaction [lipopolysaccharide, E. coli O26-B6 results in increased expression of IL6 mRNA] (PMID 31202640)
- the compound inhibits the reaction [[lipopolysaccharide, E. coli O26-B6 results in increased activity of NOS2 protein] which results in increased secretion of Nitrites] (PMID 31202640)
- the compound inhibits the reaction [lipopolysaccharide, E. coli O26-B6 results in increased expression of NOS2 mRNA] (PMID 31202640)
- the compound inhibits the reaction [lipopolysaccharide, E. coli O26-B6 affects the localization of RELA protein] (PMID 31202640)

Effects on cell and tissue processes:
- the compound inhibits the reaction [lipopolysaccharide, E coli O55-B5 results in increased microglial cell activation], in Hippocampus, Microglia (PMID 31202640)
- the compound inhibits the reaction [[lipopolysaccharide, E. coli O26-B6 affects protein import into nucleus] which results in increased transport of RELA protein], in Microglia, Cell Line (PMID 31202640)

Compound: neurostatin (MeSH C116059)
